phenyl-N-tert-butylnitrone
Homo sapiens, Comparative Toxicogenomics Database, MeSH C029217

Phenyl-N-tert-butylnitrone results in decreased expression of protein:
- HMOX1 (PMID 34333021)

Interactions in context:
- phenyl-N-tert-butylnitrone inhibits the reaction [Particulate Matter results in increased expression of CYP1A1 mRNA] (PMID 29724254)
- phenyl-N-tert-butylnitrone inhibits the reaction [Particulate Matter results in increased expression of CYP1B1 mRNA] (PMID 29724254)
- phenyl-N-tert-butylnitrone inhibits the reaction [Calcium Oxalate results in increased expression of HMOX1 protein] (PMID 34333021)
- phenyl-N-tert-butylnitrone inhibits the reaction [Hydroxychloroquine results in increased phosphorylation of IRF3 protein] (PMID 25321315)
- phenyl-N-tert-butylnitrone inhibits the reaction [Hydroxychloroquine results in increased phosphorylation of JUN protein] (PMID 25321315)
- phenyl-N-tert-butylnitrone inhibits the reaction [Hydroxychloroquine results in increased expression of MAVS protein] (PMID 25321315)
- phenyl-N-tert-butylnitrone inhibits the reaction [Hydroxychloroquine results in increased degradation of NFKBIA protein] (PMID 25321315)
- phenyl-N-tert-butylnitrone inhibits the reaction [Calcium Oxalate results in decreased expression of SIRT1 protein] (PMID 34333021)

Effects on cell and tissue processes:
- phenyl-N-tert-butylnitrone inhibits the reaction [1-(5-Isoquinolinesulfonyl)-2-Methylpiperazine results in increased apoptotic process], in Blood Cells, HL-60 Cells (PMID 10353256)
- phenyl-N-tert-butylnitrone inhibits the reaction [Cisplatin results in increased apoptotic process], in Blood Cells, HL-60 Cells (PMID 10353256)
- phenyl-N-tert-butylnitrone inhibits the reaction [Cytarabine results in increased apoptotic process], in Blood Cells, HL-60 Cells (PMID 10353256)
- phenyl-N-tert-butylnitrone inhibits the reaction [Dactinomycin results in increased apoptotic process], in Blood Cells, HL-60 Cells (PMID 10353256)
- phenyl-N-tert-butylnitrone inhibits the reaction [Daunorubicin results in increased apoptotic process], in Blood Cells, HL-60 Cells (PMID 10353256)
- phenyl-N-tert-butylnitrone inhibits the reaction [Hydroxychloroquine results in increased positive regulation of reactive oxygen species biosynthetic process], in A549 Cells (PMID 25321315)
- phenyl-N-tert-butylnitrone affects reactive oxygen species metabolic process, in Kidney Tubules, Proximal, Cell Line, Intracellular Space (PMID 34333021)
- [phenyl-N-tert-butylnitrone affects reactive oxygen species metabolic process] which results in decreased abundance of Reactive Oxygen Species, in Kidney Tubules, Proximal, Cell Line, Intracellular Space (PMID 34333021)
- phenyl-N-tert-butylnitrone inhibits the reaction [[Calcium Oxalate affects reactive oxygen species metabolic process] which results in increased abundance of Reactive Oxygen Species], in Kidney Tubules, Proximal, Cell Line, Intracellular Space (PMID 34333021)
- phenyl-N-tert-butylnitrone inhibits the reaction [Hydroxychloroquine results in decreased viral gene expression], in A549 Cells (PMID 25321315)
